ModelSEED biochemistry: compounds

4,4'-Dinitrostilbene (cpd10987): formula C14H10N2O4, charge 0, mass 270.0; SMILES O=[N+]([O-])c1ccc(/C=C/c2ccc([N+](=O)[O-])cc2)cc1; InChIKey CLVIIRIMEIEKOQ-OWOJBTEDSA-N; KEGG C15296
2,4-Dinitro-3'-nitrodiphenyl ether (cpd10988): formula C12H7N3O7, charge 0, mass 305.0; SMILES O=[N+]([O-])c1cccc(Oc2ccc([N+](=O)[O-])cc2[N+](=O)[O-])c1; InChIKey SFBYLUNXRRSEEP-UHFFFAOYSA-N; synonyms 2,4-Dinitro-1-(3-nitrophenoxy)benzene; KEGG C15297
5alpha-Androstan-2-en-17beta-ol (cpd10989): formula C19H30O, charge 0, mass 274.0; SMILES C[C@]12CC=CC[C@@H]1CC[C@@H]1[C@@H]2CC[C@]2(C)[C@@H](O)CC[C@@H]12; InChIKey FEOWWOCANLUVIT-KYQPOWKGSA-N; synonyms 17beta-Hydroxy-5alpha-androst-2-ene; KEGG C15298
7alpha-Methylprogesterone (cpd10990): formula C22H32O2, charge 0, mass 328.0; SMILES CC(=O)[C@H]1CC[C@H]2[C@@H]3[C@H](C)C=C4CC(=O)CC[C@]4(C)[C@H]3CC[C@]12C; InChIKey CZAQJHVKIUSQQG-WYVJSDDNSA-N; synonyms 7alpha-Methyl-4-pregnene-3,20-dione; KEGG C15299
Spiro[benzofuran-2(3H),1'-[2]cyclohexene]-7-chloro-4,6-dimethoxy-6'- methyl-2'-(methylthio)-3,4'-dione (cpd10991): formula C17H17ClO5S, charge 0, mass 368.0; SMILES COc1cc(OC)c2c(c1Cl)OC1(C2=O)C(SC)=CC(=O)CC1C; InChIKey DCCZLOASKLQMQQ-UHFFFAOYSA-N; synonyms Spiro[benzofuran-2(3H),1'-[2]cyclohexene]-7-chloro-4,6-dimethoxy-6'-methyl-2'-(methylthio)-3,4'-dione; KEGG C15300
2alpha-Methyl-11-oxoprogesterone (cpd10992): formula C22H30O3, charge 0, mass 342.0; SMILES CC(=O)[C@H]1CC[C@H]2[C@@H]3CC=C4CC(=O)[C@H](C)C[C@]4(C)[C@H]3C(=O)C[C@]12C; InChIKey BKRYIQFKCFYDPH-PWJGREASSA-N; synonyms 2alpha-Methylpregn-4-ene-3,11,20-trione; KEGG C15301
2alpha-Methylcortisol acetate (cpd10993): formula C24H34O6, charge 0, mass 418.0; SMILES CC(=O)OCC(=O)[C@@]1(O)CC[C@H]2[C@@H]3CC=C4CC(=O)[C@H](C)C[C@]4(C)[C@H]3[C@@H](O)C[C@@]21C; InChIKey ZBVJDZDCMZZTLS-GUTMJZMYSA-N; synonyms 11beta,17,21-Trihydroxy-2alpha-methylpregn-4-ene-3,20-dione 21-acetate; 17-Hydroxy-2alpha-methylcorticosterone 21-acetate; KEGG C15302
(Z)-11beta,21-Dihydroxypregna-1,4,17(20)-trien-3-one (cpd10994): formula C21H28O3, charge 0, mass 328.0; SMILES C[C@]12C=CC(=O)C=C1CC[C@@H]1[C@@H]2[C@@H](O)C[C@]2(C)/C(=C\CO)CC[C@@H]12; InChIKey FIMYJWIQTVIDQB-PKJGFKEFSA-N; KEGG C15303
3beta-Acetoxy-19-hydroxyandrost-5-en-17-one (cpd10995): formula C21H30O4, charge 0, mass 346.0; SMILES CC(=O)O[C@H]1CC[C@@]2(CO)C(=CC[C@@H]3[C@@H]2CC[C@]2(C)C(=O)CC[C@@H]32)C1; InChIKey JDEYENFMPLMNPT-JPRZGNOKSA-N; synonyms 3beta,19-Dihydroxyandrost-5-en-17-one 3-acetate; KEGG C15304
9alpha-Chlorocortisol acetate (cpd10996): formula C23H31ClO6, charge 0, mass 438.0; SMILES CC(=O)OCC(=O)[C@@]1(O)CC[C@H]2[C@@H]3CC=C4CC(=O)CC[C@]4(C)[C@@]3(Cl)[C@@H](O)C[C@@]21C; InChIKey SNAOENQAYKAKBX-GSLJADNHSA-N; synonyms 9-Chloro-11beta,17,21-trihydroxypregn-4-ene-3,20-dione 21-acetate; 9-Chloro-17-hydroxycorticosterone 21-acetate; KEGG C15305
11alpha-Hydroxytestosterone (cpd10997): formula C19H28O3, charge 0, mass 304.0; SMILES C[C@]12C[C@@H](O)[C@H]3[C@@H](CC=C4CC(=O)CC[C@@]43C)[C@@H]1CC[C@@H]2O; InChIKey MASDYNNYEFHGTG-RUOITVIXSA-N; synonyms 11alpha,17beta-Dihydroxyandrost-4-en-3-one; KEGG C15306
1-Dehydro-7alpha-methyltestosterone (cpd10998): formula C20H28O2, charge 0, mass 300.0; SMILES C[C@@H]1C=C2CC(=O)C=C[C@]2(C)[C@H]2CC[C@]3(C)[C@@H](O)CC[C@H]3[C@H]12; InChIKey FATYWIMFRUWQMC-UQYBFTDGSA-N; synonyms 17beta-Hydroxy-7alpha-methylandrost-1,4-diene-3-one; KEGG C15307
1-Methyl-6-dehydroestrone (cpd10999): formula C19H22O2, charge 0, mass 282.0; SMILES Cc1cc(O)cc2c1[C@H]1CC[C@]3(C)C(=O)CC[C@H]3[C@@H]1C=C2; InChIKey KRCRSBUGDLOMGX-DRMAHVMPSA-N; synonyms 3-Hydroxy-1-methylestra-1,3,5(10),6-tetraen-17-one; KEGG C15308
17,21-Epoxy-9-fluoro-11beta-hydroxyprogesterone (cpd11000): formula C21H27FO4, charge 0, mass 362.0; SMILES C[C@]12CCC(=O)C=C1CC[C@H]1[C@@H]3CC[C@@]4(OCC4=O)[C@@]3(C)C[C@H](O)[C@@]12F; InChIKey NVDNCLODVOXYKU-BULBTXNYSA-N; synonyms 17,21-Epoxy-9-fluoro-11beta-hydroxypregn-4-ene-3,20-dione; KEGG C15309
6alpha-Fluoro-17-hydroxypregn-4-ene-3,20-dione acetate (cpd11001): formula C23H31FO4, charge 0, mass 390.0; SMILES CC(=O)O[C@]1(C(C)=O)CC[C@H]2[C@@H]3C[C@H](F)C4=CC(=O)CC[C@]4(C)[C@H]3CC[C@@]21C; InChIKey ZPTTUFVORSZZFO-WXLIAARGSA-N; KEGG C15310
N,N-Bis(2-chloroethyl)-DL-alanine hydrochloride (cpd11002): formula C7H12Cl3NO2, charge -2, mass 212.0; SMILES CC(C(=O)[O-])N(CCCl)CCCl.[Cl-]; InChIKey OSFZRZNDOBDGPU-UHFFFAOYSA-L; KEGG C15311
11beta-Hydroxy-9alpha-fluoroprogesterone (cpd11003): formula C21H29FO3, charge 0, mass 348.0; SMILES CC(=O)[C@H]1CC[C@H]2[C@@H]3CC=C4CC(=O)CC[C@]4(C)[C@@]3(F)[C@@H](O)C[C@]12C; InChIKey QJIRXCIJBYWLNV-VTZQMFNYSA-N; synonyms 9alpha-Fluoro-11beta-hydroxy-4-pregnene-3,20-dione; KEGG C15312
6-Oxo-17beta-estradiol diacetate (cpd11004): formula C22H26O5, charge 0, mass 370.0; SMILES CC(=O)Oc1ccc2c(c1)C(=O)C[C@@H]1[C@@H]2CC[C@]2(C)[C@@H](OC(C)=O)CC[C@@H]12; InChIKey REXFWMANWYNMPV-AJYQEWAOSA-N; synonyms 3,17beta-Diacetoxyestra-1,3,5(10)-trien-6-one; 3,17beta-Dihydroxyestra-1,3,5(10)-trien-6-one diacetate; KEGG C15313
11beta-Hydroxytestosterone 17-propionate (cpd11005): formula C22H32O4, charge 0, mass 360.0; SMILES CCC(=O)O[C@H]1CC[C@H]2[C@@H]3CC=C4CC(=O)CC[C@]4(C)[C@H]3[C@@H](O)C[C@]12C; InChIKey NHEZYQSJKAJSKP-STPLJEHOSA-N; synonyms 11beta,17beta-Dihydroxyandrost-4-en-3-one 17-propionate; KEGG C15314
1-Methylestradiol (cpd11006): formula C19H26O2, charge 0, mass 286.0; SMILES Cc1cc(O)cc2c1[C@H]1CC[C@]3(C)[C@@H](O)CC[C@H]3[C@@H]1CC2; InChIKey YFECXKBRYLRUTI-QSUVVDIXSA-N; synonyms 1-Methylestra-1,3,5(10)-triene-3,17beta-diol; KEGG C15315
5alpha-Androstane-2alpha-methyl-17beta-ol (cpd11007): formula C20H34O, charge 0, mass 290.0; SMILES C[C@H]1CC[C@@H]2CC[C@@H]3[C@H](CC[C@]4(C)[C@@H](O)CC[C@@H]34)[C@@]2(C)C1; InChIKey ZOCYLDVQMLRLSR-RGJFDMQWSA-N; KEGG C15316
9-Fluoro-11beta-hydroxy-16alpha-methylpregn-4-ene-3,20-dione (cpd11008): formula C22H31FO3, charge 0, mass 362.0; SMILES CC(=O)[C@H]1[C@H](C)C[C@H]2[C@@H]3CC=C4CC(=O)CC[C@]4(C)[C@@]3(F)[C@@H](O)C[C@@]21C; InChIKey KMMGIRSCIWJPFE-GAYBOGBZSA-N; KEGG C15317
D-Homotestosterone (cpd11009): formula C20H30O2, charge 0, mass 302.0; SMILES C[C@]12CC[C@H]3[C@@H](CC=C4CC(=O)CC[C@@]43C)[C@@H]1CCC[C@@H]2O; InChIKey XQKPRQNVSBCXGV-RABCQHRBSA-N; synonyms 17abeta-Hydroxy-D-homoandrost-4-en-3-one; KEGG C15318
9alpha-Fluoro-6alpha-methylprednisolone (cpd11010): formula C22H29FO5, charge 0, mass 392.0; SMILES C[C@H]1C[C@H]2[C@@H]3CC[C@](O)(C(=O)CO)[C@@]3(C)C[C@H](O)[C@]2(F)[C@@]2(C)C=CC(=O)C=C12; InChIKey AWFOJLJWZNBTBX-MJWISQFFSA-N; synonyms 9alpha-Fluoro-11beta,17alpha,21-trihydroxy-6alpha-methylpregna-1,4- diene-3,20-dione; 9alpha-Fluoro-11beta,17alpha,21-trihydroxy-6alpha-methylpregna-1,4-diene-3,20-dione; KEGG C15319
21-Fluoro-11beta,17-dihydroxy-6alpha-methylprogesterone (cpd11011): formula C22H31FO4, charge 0, mass 378.0; SMILES C[C@H]1C[C@@H]2[C@H]([C@@H](O)C[C@@]3(C)[C@H]2CC[C@]3(O)C(=O)CF)[C@@]2(C)CCC(=O)C=C12; InChIKey AQKQDPGSWSFRHL-PJHHCJLFSA-N; synonyms 21-Fluoro-11beta,17-dihydroxy-6alpha-methylpregn-4-ene-3,20-dione; KEGG C15320
6alpha-Fluorotestosterone propionate (cpd11012): formula C22H31FO3, charge 0, mass 362.0; SMILES CCC(=O)O[C@H]1CC[C@H]2[C@@H]3C[C@H](F)C4=CC(=O)CC[C@]4(C)[C@H]3CC[C@]12C; InChIKey GACKBTMUYYITHY-BQPCAVHVSA-N; synonyms 6alpha-Fluoro-17beta-hydroxyandrost-4-en-3-one propionate; KEGG C15321
2alpha,3alpha-(Difluoromethylene)-5alpha-androstan-17beta-ol acetate (cpd11013): formula C22H32F2O2, charge 0, mass 366.0; SMILES CC(=O)O[C@H]1CC[C@H]2[C@@H]3CC[C@H]4C[C@H]5[C@@H](C[C@]4(C)[C@H]3CC[C@]12C)C5(F)F; InChIKey BRZLCOPFROJRBE-WMFBMNODSA-N; KEGG C15322
1-Methylestrone (cpd11014): formula C19H24O2, charge 0, mass 284.0; SMILES Cc1cc(O)cc2c1[C@H]1CC[C@]3(C)C(=O)CC[C@H]3[C@@H]1CC2; InChIKey AIBFRTWVQFOKIS-DRMAHVMPSA-N; synonyms 3-Hydroxy-1-methylestra-1,3,5(10)-trien-17-one; KEGG C15323
3beta,17beta-Diacetoxyandrost-4-ene (cpd11015): formula C23H34O4, charge 0, mass 374.0; SMILES CC(=O)O[C@@H]1C=C2CC[C@H]3[C@@H]4CC[C@H](OC(C)=O)[C@@]4(C)CC[C@@H]3[C@@]2(C)CC1; InChIKey FKDRTPPOFBKQAT-FQJIPJFPSA-N; synonyms Androst-4-ene-3beta,17beta-diol diacetate; KEGG C15324
6-Azaequilenin (cpd11016): formula C17H17NO2, charge 0, mass 267.0; SMILES C[C@]12CCc3c(cnc4cc(O)ccc34)[C@@H]1CCC2=O; InChIKey ZILLMCAMVOVMQM-YOEHRIQHSA-N; synonyms 3-Hydroxy-6-azaestra-1,3,5(10),6,8-pentaen-17-one; KEGG C15325
17beta-Hydroxy-2alpha-methyl-5alpha-estran-3-one (cpd11017): formula C19H30O2, charge 0, mass 290.0; SMILES C[C@@H]1C[C@H]2[C@@H](CC[C@@H]3[C@@H]2CC[C@]2(C)[C@@H](O)CC[C@@H]32)CC1=O; InChIKey IXYWAKOAAKPGDX-DHFLDIIFSA-N; KEGG C15326
6alpha-Fluoro-11-oxoprogesterone (cpd11018): formula C21H27FO3, charge 0, mass 346.0; SMILES CC(=O)[C@H]1CC[C@H]2[C@@H]3C[C@H](F)C4=CC(=O)CC[C@]4(C)[C@H]3C(=O)C[C@]12C; InChIKey YPUQOVRDUFZIKX-CQMXKPHISA-N; synonyms 6alpha-Fluoropregn-4-ene-3,11,20-trione; KEGG C15327
N,N-Diethyl-2-[4-[6-methoxy-2-(4-methoxyphenyl)-1H-inden-3- yl]phenoxy]ethanamine hydrochloride (cpd11019): formula C29H34ClNO3, charge 0, mass 443.0; SMILES CC[NH+](CC)CCOc1ccc(C2=C(c3ccc(OC)cc3)Cc3cc(OC)ccc32)cc1.[Cl-]; InChIKey IMYZPHYHJMOFCY-UHFFFAOYSA-N; synonyms N,N-Diethyl-2-[4-[6-methoxy-2-(4-methoxyphenyl)-1H-inden-3-yl]phenoxy]ethanamine hydrochloride; KEGG C15328
21-Fluoro-11beta,17-dihydroxy-6alpha-methylpregna-1,4-diene-3,20- dione (cpd11020): formula C22H29FO4, charge 0, mass 376.0; SMILES C[C@H]1C[C@@H]2[C@H]([C@@H](O)C[C@@]3(C)[C@H]2CC[C@]3(O)C(=O)CF)[C@@]2(C)C=CC(=O)C=C12; InChIKey VEYPPXXPHUXOLG-PJHHCJLFSA-N; synonyms 21-Fluoro-11beta,17-dihydroxy-6alpha-methylpregna-1,4-diene-3,20-dione; KEGG C15329
3beta-Fluoro-5alpha-androstan-17beta-ol (cpd11021): formula C19H31FO, charge 0, mass 294.0; SMILES C[C@]12CC[C@H](F)C[C@@H]1CC[C@@H]1[C@@H]2CC[C@]2(C)[C@@H](O)CC[C@@H]12; InChIKey DKYZAPZHDVDDSJ-YSZCXEEOSA-N; KEGG C15330
4,5alpha-Dihydro-6beta-methyltestosterone propionate (cpd11022): formula C23H36O3, charge 0, mass 360.0; SMILES CCC(=O)O[C@H]1CC[C@H]2[C@@H]3C[C@@H](C)[C@H]4CC(=O)CC[C@]4(C)[C@H]3CC[C@]12C; InChIKey OIHORBOMFNFQBP-CMMFVDGISA-N; synonyms 17beta-Hydroxy-6beta-methyl-5alpha-androstan-3-one propionate; KEGG C15331
3beta-Hydroxy-5alpha-androstane-7,17-dione (cpd11023): formula C19H28O3, charge 0, mass 304.0; SMILES C[C@]12CC[C@H](O)C[C@@H]1CC(=O)[C@@H]1[C@@H]2CC[C@]2(C)C(=O)CC[C@@H]12; InChIKey ONVVZSHYQMOXLN-ZVMDJWLLSA-N; synonyms (3aS,3bR,5aR,7S,9aS,9bS,11aS)-7-hydroxy-9a,11a-dimethyltetradecahydro-1H-cyclopenta[a]phenanthrene-1,4(3bH)-dione; (3beta,5alpha)-3-hydroxy-androstane-7,17-dione; 5alpha-androstan-3beta-ol-7,17-dione; KEGG C15332; ChEBI 79834; reaction: NADPH + H+ + 3beta-Hydroxy-5alpha-androstane-7,17-dione <=> NADP + 3beta,7beta-dihydroxy-5alpha-androstan-17-one (rxn56718)
3alpha-Hydroxy-5beta-pregn-16-ene-11,20-dione 3-acetate (cpd11024): formula C23H32O4, charge 0, mass 372.0; SMILES CC(=O)O[C@@H]1CC[C@@]2(C)[C@H](CC[C@@H]3[C@@H]2C(=O)C[C@]2(C)C(C(C)=O)=CC[C@@H]32)C1; InChIKey JAZBMNIJZWDVQJ-VEWLMHDZSA-N; KEGG C15333
17beta-Hydroxy-4,4-dimethylandrost-5-en-3-one (cpd11025): formula C21H32O2, charge 0, mass 316.0; SMILES CC1(C)C(=O)CC[C@@]2(C)C1=CC[C@H]1[C@@H]3CC[C@H](O)[C@@]3(C)CC[C@@H]12; InChIKey YTYDBCHHXXGVEN-KUJXMBTLSA-N; KEGG C15334
5-Androsten-3beta-ol-16-one (cpd11026): formula C19H28O2, charge 0, mass 288.0; SMILES C[C@]12CC[C@H]3[C@@H](CC=C4C[C@@H](O)CC[C@@]43C)[C@@H]1CC(=O)C2; InChIKey IHHKCVMULSSIQO-RHNZQBAGSA-N; synonyms 3beta-Hydroxy-5-androsten-16-one; KEGG C15335
3beta,4-Dimethyl-4-aza-5alpha-cholestane (cpd11027): formula C28H52N, charge 1, mass 401.0; SMILES CC(C)CCC[C@@H](C)[C@H]1CC[C@H]2[C@@H]3CC[C@H]4[NH+](C)[C@@H](C)CC[C@]4(C)[C@H]3CC[C@]12C; InChIKey GWWAUGFEXKPHIM-OXKYWHGHSA-O; KEGG C15336
Allocholesterol (cpd11028): formula C27H46O, charge 0, mass 386.0; SMILES CC(C)CCC[C@@H](C)[C@H]1CC[C@H]2[C@@H]3CCC4=C[C@@H](O)CC[C@]4(C)[C@H]3CC[C@]12C; InChIKey UIMGHSAOLFTOBF-DPAQBDIFSA-N; synonyms 3beta-Hydroxycholest-4-ene; Coprostenol; KEGG C15337